STH1 (SGD:S000001388)
Organism: Saccharomyces cerevisiae S288C
Type: Gene Ontology causal activity model

Annotated activities:
- STH1 has ATP-dependent chromatin remodeler activity [direct assay: PMID 12183366]
- STH1 has DNA translocase activity; input single-stranded DNA [direct assay: PMID 12183366]
- STH1 has DNA translocase activity; input double-stranded DNA [direct assay: PMID 12183366]
- STH1 has histone H2A reader activity [direct assay: PMID 20126658]
- STH1 has histone H3K14ac reader activity [direct assay: PMID 20126658]
- STH1 acts in nucleosome disassembly [direct assay: PMID 16492771]
- STH1 acts in double-strand break repair [mutant phenotype: PMID 16024655]
- STH1 acts in chromosome segregation [genetic interaction: PMID 12697820]
- STH1 acts in transcription elongation by RNA polymerase II [direct assay: PMID 17081996]
- STH1 acts in base-excision repair [mutant phenotype: PMID 24674626]
- STH1 acts in CENP-A containing chromatin assembly [mutant phenotype: PMID 12697820]
- STH1 acts in chromatin remodeling [direct assay: PMID 8980231]
- STH1 acts in cytoskeleton organization [mutant phenotype: PMID 12072455]
- STH1 acts in meiotic cell cycle [mutant phenotype: PMID 10320476]
Other statements:
- STH1 (located in nucleus) [direct assay: PMID 1396591]
- STH1 (part of RSC-type complex) [direct assay: PMID 12183366]